Deregulation of Secreted Frizzled-Related Protein 5 in Nonalcoholic Fatty Liver Disease Associated with Obesity
Deregulation of Secreted Frizzled-Related Protein 5 in Nonalcoholic Fatty Liver Disease Associated with Obesity. Laia Bertran, et al. Int J Mol Sci. 2021 Jul;22(13):6895. PMC8268103, F1

Noncanonical WNT pathway signaling. The WNT signaling pathway activates proteins that promote the synthesis of proinflammatory cytokines and cell differentiation. These two processes cause the activation of HSCs, which will cause liver damage if the stimulation persists. However, SFRP5 is able to inhibit the WNT signaling pathway, so the pathway is inactivated, so the liver is protected. PLC, phospholipase C; Ca2+, calcium 2+; PKC, protein kinase C; CaN, serine/threonine-protein phosphatase; CaMK II, Ca2+/calmodulin-dependent protein kinase II; NF-kβ, nuclear factor kappa-light-chain-enhancer of activated B cells; DVL, disheveled; ROK, rho-associated protein kinase; JNK, Jun N-terminal kinase; Wnt, wingless-MMTV integration site; Sfrp5, secreted frizzled-related protein 5; FZD, frizzled receptor; HSC, hepatic stellate cells.
